MONOMER-12956 (cpd27459) in ModelSEED biochemistry

Synonyms: an IPNV VP2 structural protein; an IPNV capsid protein pVP2

MetaCyc MONOMER-12956

Formed in:
- MONOMER-12955 <=> MONOMER-12956 + MONOMER-12957 + MONOMER-12958 (rxn18086, EC 3.4.21.115)
- H2O + MONOMER-12955 <=> MONOMER-12956 + MONOMER-12957 + MONOMER-12958 (rxn46174, EC 3.4.21.115)